IFT122 (Homo sapiens): relations recorded in Comparative Toxicogenomics Database
Pathway Commons computed the links between genes from records about chemicals. Many just mean that two genes share a chemical or a treatment in the cited papers.

IFT122 has its expression controlled by PPARA [PMID 19710929].
IFT122 is affected by Aflatoxin B2 alpha [PMID 30157460]; Arsenic [PMID 25304211]; CH-223191 [PMID 28655636]; Enterolactone [PMID 19167446]; Resveratrol [PMID 19167446]; acrolein [PMID 32699268]; aflatoxin B1 [PMID 22100608, 27153756]; all-trans-retinoic acid [PMID 33167477]; alpha-pinene [PMID 32699268]; aristolochic acid A [PMID 33212167]; coumestrol [PMID 19167446]; doxorubicin [PMID 29803840]; hydrogen peroxide [PMID 18951874]; methyl methanesulfonate [PMID 23649840]; ozone [PMID 32699268]; pirinixic acid [PMID 19710929]; tert-butyl hydroperoxide [PMID 15336504]; theophylline [PMID 18951874]; valproic acid [PMID 15901671, 29154799]; volatile organic compound [PMID 32699268].